One-carbon metabolism
Early-life Arsenic Exposure, Nutritional Status, and Adult Diabetes Risk. Ana Navas-Acien, et al. Curr Diab Rep. ;19(12):147-147. PMC7004311, F1

Folic acid is reduced to dihydrofolate and tetrahydrofolate (THF). A one-carbon unit is transferred from serine to THF to form 5,10-methylene-THF which is used for thymidylate synthesis or reduced to 5-methyl-THF. Dietary folate can enter one-carbon metabolism as 5-mTHF. The one-carbon unit is transferred to homocysteine by methionine synthase using the cofactor vitamin B12, forming methionine and THF. Homocysteine can also be remethylated using betaine as the methyl donor. Methionine is activated to S-adenosylmethionine (SAM), which serves as the methyl donor for reactions including arsenic methylation. Methylation reactions generate the methylated product and S-adenosylhomocysteine (SAH), an inhibitor of methyltransferase enzymes. SAH is hydrolyzed to homocysteine, and can be remethylated or be used in the transsulfuration pathway.

Candidate Homo sapiens genes, from OCR of the figure and alias matching: GAA, AS3MT, GAMT, PEMT, BHMT, MTR, MTHFR, PC
